Specific signaling pathways maintain the resting platelet state (a) or initiate platelet activation (b)
Platelets and cancer: a casual or causal relationship: revisited. David G. Menter, et al. Cancer Metastasis Rev. ;33(1):231-269. PMC4186918, F3

Specific signaling pathways maintain the resting platelet state (a) or initiate platelet activation (b). Prostacyclin (PGI2) is primarily produced via the COX-2 pathway by endothelial cells and binds to stimulatory Gαs-coupled and GTP-GDP exchange factor (GEF) proteins through prostacyclin receptors (IP, green arrows). The resting platelet state (a) is maintained by IP-mediated Gαs-protein coupled stimulation through the synthesis of cyclic-AMP (cAMP) by adenylate cyclase (AC 3, 6, or 7). cAMP elicits a variety of effects including: inhibition of phospholipase Cγ (PLCγ) and Rho/Rho-associated kinase (ROCK) pathway. cAMP also directly stimulates exchange protein directly activated by cAMP (EPAC) and Ras-related protein 1 (Rap1) signaling, along with PKA. Protein kinase A, in turn, phosphorylates cAMP myosin light chain kinase (MLCK) that maintains an inactive actin cytoskeleton and prevents granule release as well as maintaining integrins in an inactive state. Resting platelets also accumulate ADP in dense granules via granule membrane multidrug resistance protein 4 (MRP4). Calcium stores and microtubules also remain stabilized in resting platelets. Activating platelets by contrast can involve a variety of different signaling pathways depending on the stimulus (b). Thromboxane A2 is a potent activator of platelets through the G12/13 protein coupled thromboxane receptor (TP; teal arrows). Likewise, thrombin activates protease-activated receptors (PAR) 1 and 4 through G12/13 coupled proteins. Both G12/13 coupled receptors activate Rho/ROCK kinase activity leading to MLCK phosphorylation and thereby myosin activation, and LIM domain kinase (LIM-K) that phosphorylates cofilin, which triggers actin filament disassembly. These cytoskeletal changes are accompanied by the destabilization of microtubules. TP and PAR1,4 along with ADP activation of the purinergic G-protein coupled receptor (P2Y) act upon Gaq proteins (red arrows). This activity stimulates PLCγ and the release of phosphatidylinositol 4,5-bisphophonate (PIP2) and activation of IP3 in combination with diacyl-glycerol (DAG). These events trigger calcium release and protein kinase C (PKC) activation. Ca2+ and diacylglycerol-regulated guanine nucleotide exchange factor I (CalDAG-GEF-I) catalyzes GDP for GTP exchange in Rap1B. These events activate Rap1-GTP-interacting adapter molecule (RIAM) that stimulates talin and kindlin interactions between integrin β subunits and F-actin and integrin activation. A different inhibitory Gi protein coupled receptor, P12Y, is activated by ADP and inhibits AC 3, 6, or 7. ADP is released from platelet-dense granule fusion with the plasma membrane or OCS MRP4 that transports TXA2 and ADP. These activation events initiate the synthesis of 12-hydroxyeicosatetraenoic acid (12(S)-HETE) or TXA2 from arachidonic acid (AA). TXA2 is synthesized after conversion of AA and oxygen (O2) by cyclooxygenase 1 (COX-1) to prostaglandin G2 and then H2 (PGG2, PGH2) followed by the final conversion by thromboxane A synthase (TXAS)
